fexofenadine
organism not stated, Comparative Toxicogenomics Database, MeSH C093230

Interactions in context:
- fexofenadine binds to and results in decreased activity of HRH1 protein (PMID 17133778, 25020133)
